ACSL3: innate immunity interactions
Curated in InnateDB. Organism: Homo sapiens.

- ACSL3 interacts with POLR2F (transcriptional regulation; ACSL3 dna). chromatin immunoprecipitation assay, lymphocyte, Burkitt lymphoma cell line, PMID 23994473
- ADRB2 interacts with ACSL3 (physical association). affinity chromatography technology, epithelial cell, embryonic kidney cell line, PMID 23798571
- Complex of 22 interactors (physical association). anti tag coimmunoprecipitation, epithelial cell, embryonic kidney cell line, PMID 21903422